An enzyme

## Reaction
- squalene = dammara-20,24-diene

## Reactions in KEGG
- Squalene <=> Dammara-20,24-diene (R09712)

## Substrates
- squalene

## Products
- dammara-20,24-diene

## Pathways
- Sesquiterpenoid and triterpenoid biosynthesis (map00909)

The enzyme described above: dammaradiene synthase
EC 5.4.99.37
Class: Isomerases > Intramolecular transferases > Transferring other groups
Systematic name: squalene mutase (cyclizing, dammara-20,24-diene-forming)

## Orthologs
- dammaradiene synthase (DCD, K15810)

## History
- EC 5.4.99.37 created 2011

## References
- Shinozaki J et al. Dammaradiene synthase, a squalene cyclase, from Dryopteris crassirhizoma Nakai. Phytochemistry 69:2559-64 (2008) PMID:18790509
